chenodeoxycholate + UDP-alpha-D-glucuronate = chenodeoxycholoyl-24-O-(beta-D-glucuronate) + UDP
Rhea reaction RHEA:52940

Left side:
- chenodeoxycholate: CHEBI:36234; formula C24H39O4, charge -1; SMILES C[C@H](CCC(=O)[O-])[C@H]1CC[C@H]2[C@@H]3[C@H](O)C[C@@H]4C[C@H](O)CC[C@]4(C)[C@H]3CC[C@]12C
- UDP-alpha-D-glucuronate [UDP-α-D-glucuronate(3−)]: CHEBI:58052; formula C15H19N2O18P2, charge -3; SMILES O=C([O-])[C@H]1O[C@H](OP(=O)([O-])OP(=O)([O-])OC[C@H]2O[C@@H](n3ccc(=O)[nH]c3=O)[C@H](O)[C@@H]2O)[C@H](O)[C@@H](O)[C@@H]1O
Right side:
- chenodeoxycholoyl-24-O-(beta-D-glucuronate) [chenodeoxycholic acid 24-O-(β-D-glucuronide)(1−)]: CHEBI:136899; formula C30H47O10, charge -1; SMILES C[C@H](CCC(=O)O[C@@H]1O[C@H](C(=O)[O-])[C@@H](O)[C@H](O)[C@H]1O)[C@H]1CC[C@H]2[C@@H]3[C@H](O)C[C@@H]4C[C@H](O)CC[C@]4(C)[C@H]3CC[C@]12C
- UDP [UDP(3−)]: CHEBI:58223; formula C9H11N2O12P2, charge -3; SMILES O=c1ccn([C@@H]2O[C@H](COP(=O)([O-])OP(=O)([O-])[O-])[C@@H](O)[C@H]2O)c(=O)[nH]1
Reaction SMILES (left to right): [H][C@@]12C[C@H](O)CC[C@]1(C)[C@@]1([H])CC[C@@]3(C)[C@@]([H])(CC[C@]3([H])[C@H](C)CCC(=O)[O-])[C@]1([H])[C@H](O)C2.O=C1C=CN([C@@H]2O[C@H](COP(=O)([O-])OP(=O)([O-])O[C@H]3O[C@H](C(=O)[O-])[C@@H](O)[C@H](O)[C@H]3O)[C@@H](O)[C@H]2O)C(=O)N1>>[H][C@@]12C[C@H](O)CC[C@]1(C)[C@@]1([H])CC[C@@]3(C)[C@@]([H])(CC[C@]3([H])[C@H](C)CCC(=O)O[C@@H]3O[C@H](C(=O)[O-])[C@@H](O)[C@H](O)[C@H]3O)[C@]1([H])[C@H](O)C2.O=C1C=CN([C@@H]2O[C@H](COP(=O)([O-])OP(=O)([O-])[O-])[C@@H](O)[C@H]2O)C(=O)N1
Status: approved, chemically balanced.
Gene Ontology function: GO:0015020 glucuronosyltransferase activity
Specific form of: alcohol glucuronate acceptor + UDP-alpha-D-glucuronate = a beta-D-glucuronoside + UDP + H(+) (RHEA:63692)

Enzymes curated in Swiss-Prot (4 proteins, 3 organisms):
- Homo sapiens (Human): UGT2A2, UDP-glucuronosyltransferase 2A2 (P0DTE5; physiological direction left-to-right; experimental; PMID:23756265); UGT1A3, UDP-glucuronosyltransferase 1A3 (P35503; physiological direction left-to-right; experimental; PMID:23756265)
- Mus musculus (Mouse): Ugt2a2, UDP-glucuronosyltransferase 2A2 (Q6PDD0; physiological direction left-to-right; by similarity)
- Rattus norvegicus (Rat): Ugt1a3, UDP-glucuronosyltransferase 1A3 (Q64637; physiological direction left-to-right; by similarity)

Literature: PMID:23756265
